Caption: A diagram of the proposed model explaining the observations of ROS/Nrf2-mediated regulation of autophagy following TBI and potential mechanisms underlying the effect of the DEX intervention. ROS, reactive oxygen species; Nrf2, nuclear factor erythroid 2-related factor 2; TBI, traumatic brain injury; HO, heme oxygenase; DEX, dexmedetomidine.
Paper: Dexmedetomidine alleviates early brain injury following traumatic brain injury by inhibiting autophagy and neuroinflammation through the ROS/Nrf2 signaling pathway. Xiaoyan Feng, et al. Mol Med Rep. 2021 Sep;24(3):661. PMC8335733, F7
Pathway figure: Dexmedetomidine alleviates early brain injury following traumatic brain injury by inhibiting autophagy and neuroinflammation through the ROS/Nrf2 signaling pathway
